2-(4-morpholinyl)-8-phenyl-4H-1-benzopyran-4-one (part 3 of 4)
Mus musculus, Comparative Toxicogenomics Database, MeSH C085911

- 2-(4-morpholinyl)-8-phenyl-4H-1-benzopyran-4-one inhibits the reaction [rottlerin promotes the reaction [trimethyltin affects the localization of and results in increased activity of NFE2L2 protein]] (PMID 25895139)
- 2-(4-morpholinyl)-8-phenyl-4H-1-benzopyran-4-one inhibits the reaction [sulforaphane results in increased expression of NFE2L2 protein] (PMID 29353218)
- 2-(4-morpholinyl)-8-phenyl-4H-1-benzopyran-4-one inhibits the reaction [Triclosan results in increased expression of NFE2L2 protein] (PMID 34160118)
- 2-(4-morpholinyl)-8-phenyl-4H-1-benzopyran-4-one inhibits the reaction [Triterpenes analog affects the localization of NFE2L2 protein] (PMID 25239868)
- 2-(4-morpholinyl)-8-phenyl-4H-1-benzopyran-4-one promotes the reaction [Palmitic Acid results in decreased expression of NFE2L2 protein] (PMID 38174997)
- 2-(4-morpholinyl)-8-phenyl-4H-1-benzopyran-4-one inhibits the reaction [Butyrates results in increased activity of NFKB1 protein] (PMID 16256798)
- 2-(4-morpholinyl)-8-phenyl-4H-1-benzopyran-4-one inhibits the reaction [Lipopolysaccharides affects the localization of NFKB1 protein] (PMID 22974838, 23268108)
- 2-(4-morpholinyl)-8-phenyl-4H-1-benzopyran-4-one inhibits the reaction [Ozone results in increased activity of [NFKB1 protein binds to RELA protein]] (PMID 18207479)
- 2-(4-morpholinyl)-8-phenyl-4H-1-benzopyran-4-one inhibits the reaction [T-2 Toxin results in increased phosphorylation of NFKBIA protein] (PMID 39147216)
- 2-(4-morpholinyl)-8-phenyl-4H-1-benzopyran-4-one inhibits the reaction [NGF results in increased localization of TRPV1 protein] (PMID 16319926)
- 2-(4-morpholinyl)-8-phenyl-4H-1-benzopyran-4-one inhibits the reaction [NGF results in increased phosphorylation of TRPV1 protein] (PMID 16319926)
- 2-(4-morpholinyl)-8-phenyl-4H-1-benzopyran-4-one inhibits the reaction [Humic Substances results in increased expression of NOS2 mRNA] (PMID 24239652)
- 2-(4-morpholinyl)-8-phenyl-4H-1-benzopyran-4-one inhibits the reaction [Humic Substances results in increased expression of NOS2 protein] (PMID 24239652)
- 2-(4-morpholinyl)-8-phenyl-4H-1-benzopyran-4-one inhibits the reaction [Lipopolysaccharides results in increased expression of NOS2 mRNA] (PMID 24859013)
- 2-(4-morpholinyl)-8-phenyl-4H-1-benzopyran-4-one inhibits the reaction [Lipopolysaccharides results in increased expression of NOS2 protein] (PMID 17570326, 23735482)
- 2-(4-morpholinyl)-8-phenyl-4H-1-benzopyran-4-one inhibits the reaction [lipoteichoic acid results in increased expression of NOS2 protein] (PMID 23500011)
- 2-(4-morpholinyl)-8-phenyl-4H-1-benzopyran-4-one inhibits the reaction [Manganese results in increased expression of NOS2 mRNA] (PMID 16417967)
- 2-(4-morpholinyl)-8-phenyl-4H-1-benzopyran-4-one inhibits the reaction [Manganese results in increased expression of NOS2 protein] (PMID 16417967)
- 2-(4-morpholinyl)-8-phenyl-4H-1-benzopyran-4-one inhibits the reaction [TGFB1 protein inhibits the reaction [1-Methyl-4-phenylpyridinium results in increased expression of NOS2 protein]] (PMID 26254549)
- 2-(4-morpholinyl)-8-phenyl-4H-1-benzopyran-4-one inhibits the reaction [Zinc affects the localization of NOTCH1 protein] (PMID 17513037)
- 2-(4-morpholinyl)-8-phenyl-4H-1-benzopyran-4-one inhibits the reaction [Zinc results in decreased activity of NOTCH1 protein] (PMID 17513037)
- 2-(4-morpholinyl)-8-phenyl-4H-1-benzopyran-4-one inhibits the reaction [Lipopolysaccharides results in increased expression of NOX1 mRNA] (PMID 19293636)
- 2-(4-morpholinyl)-8-phenyl-4H-1-benzopyran-4-one inhibits the reaction [SMARCA4A protein promotes the reaction [Glucose results in increased expression of NQO1 protein]] (PMID 33270355)
- 2-(4-morpholinyl)-8-phenyl-4H-1-benzopyran-4-one inhibits the reaction [sulforaphane results in increased expression of NQO1 protein] (PMID 29353218)
- intybin promotes the reaction [2-(4-morpholinyl)-8-phenyl-4H-1-benzopyran-4-one results in increased phosphorylation of NTRK1 protein] (PMID 28011163)
- 2-(4-morpholinyl)-8-phenyl-4H-1-benzopyran-4-one inhibits the reaction [cadmium sulfate results in increased cleavage of PARP1 protein] (PMID 14687664)
- 2-(4-morpholinyl)-8-phenyl-4H-1-benzopyran-4-one inhibits the reaction [TGFB1 protein results in increased expression of PIK3CA mRNA] (PMID 31522336)
- [2-(4-morpholinyl)-8-phenyl-4H-1-benzopyran-4-one co-treated with forsythiaside] inhibits the reaction [lipopolysaccharide, Escherichia coli O111 B4 results in increased phosphorylation of PIK3CB protein] (PMID 38729284)
- 2-(4-morpholinyl)-8-phenyl-4H-1-benzopyran-4-one inhibits the reaction [lipopolysaccharide, Escherichia coli O111 B4 results in increased phosphorylation of PIK3CB protein] (PMID 38729284)
- 2-(4-morpholinyl)-8-phenyl-4H-1-benzopyran-4-one inhibits the reaction [TGFB1 protein results in increased expression of PIK3CB mRNA] (PMID 31522336)
- 2-(4-morpholinyl)-8-phenyl-4H-1-benzopyran-4-one inhibits the reaction [TGFB1 protein results in decreased expression of PIK3CD mRNA] (PMID 31522336)
- 2-(4-morpholinyl)-8-phenyl-4H-1-benzopyran-4-one inhibits the reaction [Isoproterenol results in increased activity of PIK3CG protein] (PMID 15178407)
- 2-(4-morpholinyl)-8-phenyl-4H-1-benzopyran-4-one inhibits the reaction [TGFB1 protein results in decreased expression of PIK3CG mRNA] (PMID 31522336)
- 2-(4-morpholinyl)-8-phenyl-4H-1-benzopyran-4-one inhibits the reaction [Melatonin inhibits the reaction [[nickel chloride results in increased abundance of Nickel] which results in decreased expression of PIK3R1 mRNA]] (PMID 35568058)
- 2-(4-morpholinyl)-8-phenyl-4H-1-benzopyran-4-one inhibits the reaction [[Silicon Dioxide results in increased abundance of Silicon] which results in increased phosphorylation of PIK3R1 protein] (PMID 39353502)
- 2-(4-morpholinyl)-8-phenyl-4H-1-benzopyran-4-one promotes the reaction [[nickel chloride results in increased abundance of Nickel] which results in decreased expression of PIK3R1 mRNA] (PMID 35568058)
- 2-(4-morpholinyl)-8-phenyl-4H-1-benzopyran-4-one inhibits the reaction [bisphenol F results in increased expression of PKM mRNA] (PMID 34147605)
- 2-(4-morpholinyl)-8-phenyl-4H-1-benzopyran-4-one inhibits the reaction [bisphenol F results in increased expression of PKM protein] (PMID 34147605)
- [2-(4-morpholinyl)-8-phenyl-4H-1-benzopyran-4-one co-treated with sodium arsenite] results in decreased expression of POU5F1 protein (PMID 23143138)
- 2-(4-morpholinyl)-8-phenyl-4H-1-benzopyran-4-one inhibits the reaction [imeglimin results in increased expression of PPARGC1A mRNA] (PMID 38768776)
- [2-(4-morpholinyl)-8-phenyl-4H-1-benzopyran-4-one co-treated with U 0126] inhibits the reaction [lead acetate results in increased expression of PTGS2 protein] (PMID 24530660)
- 2-(4-morpholinyl)-8-phenyl-4H-1-benzopyran-4-one inhibits the reaction [1-bromopropane results in increased expression of PTGS2 protein] (PMID 22353212)
- 2-(4-morpholinyl)-8-phenyl-4H-1-benzopyran-4-one inhibits the reaction [Cadmium Chloride results in increased expression of PTGS2 mRNA] (PMID 24449419)
- 2-(4-morpholinyl)-8-phenyl-4H-1-benzopyran-4-one inhibits the reaction [Cadmium results in increased expression of PTGS2 mRNA] (PMID 24449419)
- 2-(4-morpholinyl)-8-phenyl-4H-1-benzopyran-4-one inhibits the reaction [cadmium sulfate results in increased expression of PTGS2] (PMID 14687664)
- 2-(4-morpholinyl)-8-phenyl-4H-1-benzopyran-4-one inhibits the reaction [Endosulfan results in increased expression of PTGS2 protein] (PMID 25199686)
- 2-(4-morpholinyl)-8-phenyl-4H-1-benzopyran-4-one inhibits the reaction [Humic Substances results in increased expression of PTGS2 mRNA] (PMID 24239652)
- 2-(4-morpholinyl)-8-phenyl-4H-1-benzopyran-4-one inhibits the reaction [Humic Substances results in increased expression of PTGS2 protein] (PMID 24239652)
- 2-(4-morpholinyl)-8-phenyl-4H-1-benzopyran-4-one inhibits the reaction [lead acetate results in increased expression of PTGS2 protein] (PMID 24530660)
- 2-(4-morpholinyl)-8-phenyl-4H-1-benzopyran-4-one inhibits the reaction [Lipopolysaccharides results in increased expression of PTGS2 mRNA] (PMID 24859013)
- 2-(4-morpholinyl)-8-phenyl-4H-1-benzopyran-4-one inhibits the reaction [lipoteichoic acid results in increased expression of PTGS2 protein] (PMID 23500011)
- 2-(4-morpholinyl)-8-phenyl-4H-1-benzopyran-4-one inhibits the reaction [nonylphenol results in increased expression of PTGS2 protein] (PMID 20954072)
- 2-(4-morpholinyl)-8-phenyl-4H-1-benzopyran-4-one inhibits the reaction [o,p'-DDT results in increased expression of PTGS2 mRNA] (PMID 18840457)
- 2-(4-morpholinyl)-8-phenyl-4H-1-benzopyran-4-one inhibits the reaction [o,p'-DDT results in increased expression of PTGS2 protein] (PMID 18840457)
- 2-(4-morpholinyl)-8-phenyl-4H-1-benzopyran-4-one inhibits the reaction [Vanadates results in increased phosphorylation of RB1 protein] (PMID 14971663)
- [2-(4-morpholinyl)-8-phenyl-4H-1-benzopyran-4-one co-treated with U 0126] inhibits the reaction [lead acetate results in increased expression of RELA protein] (PMID 24530660)
- 2-(4-morpholinyl)-8-phenyl-4H-1-benzopyran-4-one inhibits the reaction [Butyrates results in increased activity of RELA protein] (PMID 16256798)
- 2-(4-morpholinyl)-8-phenyl-4H-1-benzopyran-4-one inhibits the reaction [Drugs, Chinese Herbal inhibits the reaction [Lipopolysaccharides results in increased expression of RELA protein]] (PMID 34874107)
- 2-(4-morpholinyl)-8-phenyl-4H-1-benzopyran-4-one inhibits the reaction [lead acetate results in increased expression of RELA protein] (PMID 24530660)
- 2-(4-morpholinyl)-8-phenyl-4H-1-benzopyran-4-one inhibits the reaction [Lipopolysaccharides affects the localization of RELA protein] (PMID 22974838, 23268108)
- 2-(4-morpholinyl)-8-phenyl-4H-1-benzopyran-4-one inhibits the reaction [T-2 Toxin results in increased phosphorylation of RELA protein] (PMID 39147216)
- 2-(4-morpholinyl)-8-phenyl-4H-1-benzopyran-4-one inhibits the reaction [Tetrachlorodibenzodioxin affects the localization of RELA protein] (PMID 28302560)
- 2-(4-morpholinyl)-8-phenyl-4H-1-benzopyran-4-one inhibits the reaction [Toluene 2,4-Diisocyanate results in increased expression of RELA protein] (PMID 17982072)
- 2-(4-morpholinyl)-8-phenyl-4H-1-benzopyran-4-one inhibits the reaction [TNF protein results in increased phosphorylation of RPS6 protein] (PMID 14502240)
- 2-(4-morpholinyl)-8-phenyl-4H-1-benzopyran-4-one inhibits the reaction [TNFSF11 protein results in increased phosphorylation of RPS6 protein] (PMID 14502240)
- 2-(4-morpholinyl)-8-phenyl-4H-1-benzopyran-4-one promotes the reaction [flufenoxuron results in decreased phosphorylation of RPS6KA1 protein] (PMID 33771252)
- 2-(4-morpholinyl)-8-phenyl-4H-1-benzopyran-4-one inhibits the reaction [arsenite results in increased phosphorylation of and results in increased activity of RPS6KB1 protein] (PMID 14516795)
- 2-(4-morpholinyl)-8-phenyl-4H-1-benzopyran-4-one promotes the reaction [flufenoxuron results in decreased phosphorylation of RPS6KB1 protein] (PMID 33771252)
- 2-(4-morpholinyl)-8-phenyl-4H-1-benzopyran-4-one inhibits the reaction [Progesterone results in increased expression of RRM2 mRNA] (PMID 22403396)
- 2-(4-morpholinyl)-8-phenyl-4H-1-benzopyran-4-one inhibits the reaction [Calcitriol inhibits the reaction [Glucose results in decreased expression of RUNX2 protein]] (PMID 33450223)
- 2-(4-morpholinyl)-8-phenyl-4H-1-benzopyran-4-one inhibits the reaction [bisphenol F results in increased expression of SLC2A1 mRNA] (PMID 34147605)
- 2-(4-morpholinyl)-8-phenyl-4H-1-benzopyran-4-one inhibits the reaction [bisphenol F results in increased expression of SLC2A1 protein] (PMID 34147605)
- 2-(4-morpholinyl)-8-phenyl-4H-1-benzopyran-4-one inhibits the reaction [Phospholipids results in increased localization of SLC2A1 protein] (PMID 15956784)
- 2-(4-morpholinyl)-8-phenyl-4H-1-benzopyran-4-one inhibits the reaction [Anthraquinones affects the localization of SLC2A4 protein] (PMID 31071387)
- 2-(4-morpholinyl)-8-phenyl-4H-1-benzopyran-4-one inhibits the reaction [gypenoside LXXV affects the localization of SLC2A4 protein] (PMID 36325883)
- 2-(4-morpholinyl)-8-phenyl-4H-1-benzopyran-4-one inhibits the reaction [Phentermine results in increased expression of SLC6A3 protein] (PMID 26887589)
- 2-(4-morpholinyl)-8-phenyl-4H-1-benzopyran-4-one promotes the reaction [Palmitic Acid results in decreased expression of SLC7A11 protein] (PMID 38174997)
- 2-(4-morpholinyl)-8-phenyl-4H-1-benzopyran-4-one inhibits the reaction [SMARCA4A protein inhibits the reaction [Glucose results in increased expression of TGFB1 mRNA]] (PMID 33270355)
- 2-(4-morpholinyl)-8-phenyl-4H-1-benzopyran-4-one inhibits the reaction [Gemfibrozil results in increased expression of SOCS3 mRNA] (PMID 22685291)
- 2-(4-morpholinyl)-8-phenyl-4H-1-benzopyran-4-one inhibits the reaction [Gemfibrozil results in increased expression of SOCS3 protein] (PMID 22685291)
- 2-(4-morpholinyl)-8-phenyl-4H-1-benzopyran-4-one inhibits the reaction [Butyrates results in increased expression of SOD2 mRNA] (PMID 16256798)
- 2-(4-morpholinyl)-8-phenyl-4H-1-benzopyran-4-one inhibits the reaction [lipopolysaccharide, Escherichia coli O111 B4 results in decreased expression of SOD2 protein] (PMID 38729284)
- 2-(4-morpholinyl)-8-phenyl-4H-1-benzopyran-4-one inhibits the reaction [Resveratrol results in increased expression of SOD2 protein] (PMID 20542495)
- [forsythiaside co-treated with 2-(4-morpholinyl)-8-phenyl-4H-1-benzopyran-4-one] inhibits the reaction [lipopolysaccharide, Escherichia coli O111 B4 results in decreased expression of SOD2 protein] (PMID 38729284)
- [2-(4-morpholinyl)-8-phenyl-4H-1-benzopyran-4-one co-treated with sodium arsenite] results in decreased expression of SOX2 protein (PMID 23143138)
- 2-(4-morpholinyl)-8-phenyl-4H-1-benzopyran-4-one inhibits the reaction [lipopolysaccharide, Escherichia coli O111 B4 results in increased expression of SQSTM1 protein] (PMID 38729284)
- 2-(4-morpholinyl)-8-phenyl-4H-1-benzopyran-4-one inhibits the reaction [notoginsenoside R1 affects the localization of SQSTM1 protein] (PMID 33689844)
- 2-(4-morpholinyl)-8-phenyl-4H-1-benzopyran-4-one inhibits the reaction [notoginsenoside R1 inhibits the reaction [triethylene glycol dimethacrylate affects the localization of SQSTM1 protein]] (PMID 33689844)
- [forsythiaside co-treated with 2-(4-morpholinyl)-8-phenyl-4H-1-benzopyran-4-one] inhibits the reaction [lipopolysaccharide, Escherichia coli O111 B4 results in increased expression of SQSTM1 protein] (PMID 38729284)
- intybin promotes the reaction [2-(4-morpholinyl)-8-phenyl-4H-1-benzopyran-4-one results in increased expression of SYP protein] (PMID 28011163)
- 2-(4-morpholinyl)-8-phenyl-4H-1-benzopyran-4-one inhibits the reaction [imeglimin results in increased expression of TFAM mRNA] (PMID 38768776)
- 2-(4-morpholinyl)-8-phenyl-4H-1-benzopyran-4-one inhibits the reaction [TGFB1 protein inhibits the reaction [1-Methyl-4-phenylpyridinium results in increased expression of and results in increased secretion of TNF protein]] (PMID 26254549)
- 2-(4-morpholinyl)-8-phenyl-4H-1-benzopyran-4-one affects the reaction [HU 211 results in decreased expression of TH mRNA] (PMID 18950629)
- 2-(4-morpholinyl)-8-phenyl-4H-1-benzopyran-4-one inhibits the reaction [cobaltiprotoporphyrin inhibits the reaction [Lipopolysaccharides results in increased expression of TLR4 protein]] (PMID 25171655)
- [2-(4-morpholinyl)-8-phenyl-4H-1-benzopyran-4-one co-treated with U 0126] inhibits the reaction [lead acetate results in increased secretion of TNF protein] (PMID 24530660)
- 2-(4-morpholinyl)-8-phenyl-4H-1-benzopyran-4-one inhibits the reaction [bisphenol F results in increased secretion of TNF protein] (PMID 34147605)
- 2-(4-morpholinyl)-8-phenyl-4H-1-benzopyran-4-one inhibits the reaction [cobaltiprotoporphyrin inhibits the reaction [Lipopolysaccharides results in increased expression of TNF mRNA]] (PMID 25171655)
- 2-(4-morpholinyl)-8-phenyl-4H-1-benzopyran-4-one inhibits the reaction [lead acetate results in increased secretion of TNF protein] (PMID 24530660)
- 2-(4-morpholinyl)-8-phenyl-4H-1-benzopyran-4-one inhibits the reaction [lipopolysaccharide, Escherichia coli O111 B4 results in increased expression of TNF protein] (PMID 38729284)
- 2-(4-morpholinyl)-8-phenyl-4H-1-benzopyran-4-one inhibits the reaction [Lipopolysaccharides results in increased expression of TNF protein] (PMID 17464197)
- 2-(4-morpholinyl)-8-phenyl-4H-1-benzopyran-4-one inhibits the reaction [T-2 Toxin results in increased expression of TNF mRNA] (PMID 39147216)
- [forsythiaside co-treated with 2-(4-morpholinyl)-8-phenyl-4H-1-benzopyran-4-one] inhibits the reaction [lipopolysaccharide, Escherichia coli O111 B4 results in increased expression of TNF protein] (PMID 38729284)
- 2-(4-morpholinyl)-8-phenyl-4H-1-benzopyran-4-one inhibits the reaction [Drugs, Chinese Herbal results in decreased expression of TYR protein] (PMID 21816215)
- [Colforsin co-treated with Wortmannin co-treated with 2-(4-morpholinyl)-8-phenyl-4H-1-benzopyran-4-one] results in decreased expression of TYR protein (PMID 28849034)
- [Wortmannin co-treated with 2-(4-morpholinyl)-8-phenyl-4H-1-benzopyran-4-one] promotes the reaction [Colforsin results in increased expression of TYR protein] (PMID 28849034)
- [Wortmannin co-treated with 2-(4-morpholinyl)-8-phenyl-4H-1-benzopyran-4-one] results in increased expression of TYR protein (PMID 28849034)
- 2-(4-morpholinyl)-8-phenyl-4H-1-benzopyran-4-one inhibits the reaction [Drugs, Chinese Herbal results in decreased expression of TYRP1 protein] (PMID 21816215)
- 2-(4-morpholinyl)-8-phenyl-4H-1-benzopyran-4-one inhibits the reaction [cobaltous chloride results in increased secretion of VEGFA protein] (PMID 20850416)
- 2-(4-morpholinyl)-8-phenyl-4H-1-benzopyran-4-one inhibits the reaction [Lipopolysaccharides results in increased expression of VEGFA mRNA] (PMID 34978009)
- 2-(4-morpholinyl)-8-phenyl-4H-1-benzopyran-4-one inhibits the reaction [Lipopolysaccharides results in increased expression of VEGFA protein] (PMID 34978009)

Effects on cell and tissue processes:
- 2-(4-morpholinyl)-8-phenyl-4H-1-benzopyran-4-one inhibits the reaction [rottlerin inhibits the reaction [trimethyltin results in decreased activation of protein kinase B activity]], in Hippocampus (PMID 25895139)
- 2-(4-morpholinyl)-8-phenyl-4H-1-benzopyran-4-one inhibits the reaction [sulforaphane results in increased activation of protein kinase B activity], in Myocytes, Cardiac, Cells, Cultured (PMID 29353218)
- 2-(4-morpholinyl)-8-phenyl-4H-1-benzopyran-4-one inhibits the reaction [TGFB1 protein results in increased activation of protein kinase B activity], in Brain, Microglia, Cells, Cultured (PMID 26254549)
- 2-(4-morpholinyl)-8-phenyl-4H-1-benzopyran-4-one inhibits the reaction [Toluene 2,4-Diisocyanate results in increased activation of protein kinase B activity], in Bronchi (PMID 25929181)
- 2-(4-morpholinyl)-8-phenyl-4H-1-benzopyran-4-one inhibits the reaction [Triclosan results in increased activation of protein kinase B activity], in Hippocampus, Neurons, Cell Line, Transformed (PMID 34160118)
- 2-(4-morpholinyl)-8-phenyl-4H-1-benzopyran-4-one results in decreased activation of protein kinase B activity, in Dentate Gyrus (PMID 29129800)
- 2-(4-morpholinyl)-8-phenyl-4H-1-benzopyran-4-one results in decreased activation of protein kinase B activity, in Myocytes, Cardiac, Cells, Cultured (PMID 29353218)
- 2-(4-morpholinyl)-8-phenyl-4H-1-benzopyran-4-one inhibits the reaction [CAV1 protein results in decreased anoikis], in Lung, Cell Line, Tumor (PMID 19706615)
- 2-(4-morpholinyl)-8-phenyl-4H-1-benzopyran-4-one affects the reaction [GDF11 protein affects the reaction [[lipopolysaccharide, E coli O55-B5 co-treated with Galactosamine] affects apoptotic process]], in Hepatocytes (PMID 37934488)
- 2-(4-morpholinyl)-8-phenyl-4H-1-benzopyran-4-one inhibits the reaction [Daunorubicin results in increased apoptotic process], in Colon, Cell Line, Tumor (PMID 18789402)
- 2-(4-morpholinyl)-8-phenyl-4H-1-benzopyran-4-one inhibits the reaction [Isoproterenol results in decreased apoptotic process], in Eosinophils (PMID 15618457)
- 2-(4-morpholinyl)-8-phenyl-4H-1-benzopyran-4-one inhibits the reaction [notoginsenoside R1 inhibits the reaction [triethylene glycol dimethacrylate results in increased apoptotic process]], in Dental Papilla, Cell Line (PMID 33689844)
- 2-(4-morpholinyl)-8-phenyl-4H-1-benzopyran-4-one inhibits the reaction [Oxaliplatin results in increased apoptotic process], in Colon, Cell Line, Tumor (PMID 18789402)
- 2-(4-morpholinyl)-8-phenyl-4H-1-benzopyran-4-one inhibits the reaction [Simvastatin results in increased apoptotic process], in Colon, Cell Line, Tumor (PMID 20883752)
- 2-(4-morpholinyl)-8-phenyl-4H-1-benzopyran-4-one promotes the reaction [Dexamethasone results in increased apoptotic process], in Osteoblasts, Cell Line (PMID 28940008)
- 2-(4-morpholinyl)-8-phenyl-4H-1-benzopyran-4-one results in increased apoptotic process, in Embryonic Stem Cells (PMID 15625701)
- 2-(4-morpholinyl)-8-phenyl-4H-1-benzopyran-4-one results in increased apoptotic process, in Blastocyst (PMID 15625701)
- 2-(4-morpholinyl)-8-phenyl-4H-1-benzopyran-4-one inhibits the reaction [notoginsenoside R1 inhibits the reaction [[triethylene glycol dimethacrylate affects ATP metabolic process] which results in decreased abundance of Adenosine Triphosphate]], in Dental Papilla, Cell Line (PMID 33689844)
- 2-(4-morpholinyl)-8-phenyl-4H-1-benzopyran-4-one inhibits the reaction [Melatonin inhibits the reaction [[[nickel chloride results in increased abundance of Nickel] which affects autophagosome assembly] which results in increased autophagosome]], in Neurons, Cell Line, Tumor (PMID 35568058)
- 2-(4-morpholinyl)-8-phenyl-4H-1-benzopyran-4-one promotes the reaction [[[nickel chloride results in increased abundance of Nickel] which affects autophagosome assembly] which results in increased autophagosome], in Neurons, Cell Line, Tumor (PMID 35568058)
- 2-(4-morpholinyl)-8-phenyl-4H-1-benzopyran-4-one inhibits the reaction [Lipopolysaccharides results in increased cell-cell signaling via exosome], in Lung, Telocytes, Cell Line, Transformed (PMID 34978009)
- 2-(4-morpholinyl)-8-phenyl-4H-1-benzopyran-4-one inhibits the reaction [3-cyano-N-(1,3-diphenyl-1H-pyrazol-5-yl)benzamide inhibits the reaction [Glutamic Acid results in increased cell death]], in Embryo, Mammalian, Corpus Striatum, Neurons, Cells, Cultured (PMID 27543109)
- 2-(4-morpholinyl)-8-phenyl-4H-1-benzopyran-4-one inhibits the reaction [cyclohexyl carbamic acid 3'-carbamoylbiphenyl-3-yl ester inhibits the reaction [Cocaine results in increased cell death]], in Hippocampus, Cells, Cultured (PMID 25933444)
- 2-(4-morpholinyl)-8-phenyl-4H-1-benzopyran-4-one inhibits the reaction [cyclohexyl carbamic acid 3'-carbamoylbiphenyl-3-yl ester inhibits the reaction [Glutamic Acid results in increased cell death]], in Embryo, Mammalian, Corpus Striatum, Neurons, Cells, Cultured (PMID 27543109)
- 2-(4-morpholinyl)-8-phenyl-4H-1-benzopyran-4-one inhibits the reaction [JZL 184 inhibits the reaction [Glutamic Acid results in increased cell death]], in Embryo, Mammalian, Corpus Striatum, Neurons, Cells, Cultured (PMID 27543109)
- 2-(4-morpholinyl)-8-phenyl-4H-1-benzopyran-4-one promotes the reaction [pyrazolanthrone inhibits the reaction [Cadmium results in increased cell death]], in Cerebral Cortex, Astrocytes, Cells, Cultured (PMID 26248512)
- pyrazolanthrone promotes the reaction [2-(4-morpholinyl)-8-phenyl-4H-1-benzopyran-4-one inhibits the reaction [Cadmium results in increased cell death]], in Cerebral Cortex, Astrocytes, Cells, Cultured (PMID 26248512)
- 2-(4-morpholinyl)-8-phenyl-4H-1-benzopyran-4-one promotes the reaction [Dexamethasone results in decreased cell growth], in Osteoblasts, Cell Line (PMID 28940008)
- 2-(4-morpholinyl)-8-phenyl-4H-1-benzopyran-4-one affects the reaction [ADORA2B protein affects the reaction [Palmitic Acid results in decreased cell population proliferation]], in Chondrocytes, Cell Line, Tumor (PMID 38174997)
- 2-(4-morpholinyl)-8-phenyl-4H-1-benzopyran-4-one affects the reaction [GDF11 protein affects the reaction [[Galactosamine co-treated with lipopolysaccharide, E coli O55-B5] affects cell population proliferation]], in Hepatocytes, Cell Line (PMID 37934488)
- 2-(4-morpholinyl)-8-phenyl-4H-1-benzopyran-4-one inhibits the reaction [carvacrol results in increased cell population proliferation], in Epidermis (PMID 32535744)
- 2-(4-morpholinyl)-8-phenyl-4H-1-benzopyran-4-one inhibits the reaction [HBEGF protein results in increased cell population proliferation], in Cerebral Cortex, Cells, Cultured (PMID 15952178)
- 2-(4-morpholinyl)-8-phenyl-4H-1-benzopyran-4-one inhibits the reaction [TGFB1 protein results in increased cell population proliferation], in Telocytes, Cell Line, Transformed (PMID 31522336)
- 2-(4-morpholinyl)-8-phenyl-4H-1-benzopyran-4-one promotes the reaction [Palmitic Acid results in decreased cell population proliferation], in Chondrocytes, Cell Line, Tumor (PMID 38174997)
- 2-(4-morpholinyl)-8-phenyl-4H-1-benzopyran-4-one results in decreased cell population proliferation, in Osteoblasts, Cell Line (PMID 18957057)
